MNXR163791: reaction in the MetaNetX namespace

Reaction: G13128 + phosphatidylethanolamine = 1,2-Diacyl-sn-glycerol + G00148
Not balanced or not checked.
Compounds:
- G13128 (MNXM1096732; keggG:G13128)
- phosphatidylethanolamine (MNXM115; chebi:16038), C7H12NO8P*2, charge 0, SMILES [*]C(=O)OCC(COP(=O)(O)OCCN)OC([*])=O
- 1,2-Diacyl-sn-glycerol (MNXM738570; keggC:C00641), C5H6O5*2, charge 0, SMILES [*]C(=O)OCC(CO)OC([*])=O
- G00148 (MNXM9301; keggG:G00148)
EC numbers: 2.7.-.-

The same reaction in each source database:
- KEGG R12351: G13128 + Phosphatidylethanolamine <=> G00148 + 1,2-Diacyl-sn-glycerol
